Etoposide Metabolism Pathway
Source: PathBank, through Pathway Commons. Organism: Homo sapiens.
Genes (14): CYP3A4, CYP3A5, DNAJB11, ERP29, HSPA5, MPO, PDIA2, PDIA4, PDIA6, PPIB, PTGS1, PTGS2, SDF2L1, UGT1A1
Small molecules (6): 2-[[1-oxo-2-[2-oxo-2-(1-piperidinyl)ethyl]-5-isoquinolinyl]oxy]acetic acid ethyl ester; Glucuronosyletoposide; UDP; UDP-alpha-D-glucuronic acid; etoposide; formaldehyde
Pathway Commons derived these pairs by rule from the database's reactions. Any PMIDs belong to those reactions, and may not test the pair.

Network:
2-[[1-oxo-2-[2-oxo-2-(1-piperidinyl)ethyl]-5-isoquinolinyl]oxy]acetic acid ethyl ester is consumed under control of MPO.
UDP-alpha-D-glucuronic acid is consumed under control of DNAJB11, ERP29, HSPA5, PDIA2, PDIA4, PDIA6, PPIB, SDF2L1, UGT1A1.
etoposide is consumed under control of CYP3A4, CYP3A5 [PMID 8114683]; DNAJB11, ERP29, HSPA5, PDIA2, PDIA4, PDIA6, PPIB, PTGS1, PTGS2, SDF2L1; UGT1A1 [PMID 17151191].
UDP-alpha-D-glucuronic acid is used to produce Glucuronosyletoposide, UDP.
etoposide is used to produce 2-[[1-oxo-2-[2-oxo-2-(1-piperidinyl)ethyl]-5-isoquinolinyl]oxy]acetic acid ethyl ester, Glucuronosyletoposide, UDP, formaldehyde.
CYP3A4 controls production of 2-[[1-oxo-2-[2-oxo-2-(1-piperidinyl)ethyl]-5-isoquinolinyl]oxy]acetic acid ethyl ester; formaldehyde [PMID 9586962].
CYP3A5 controls production of 2-[[1-oxo-2-[2-oxo-2-(1-piperidinyl)ethyl]-5-isoquinolinyl]oxy]acetic acid ethyl ester, formaldehyde.
Each of DNAJB11, ERP29, HSPA5, PDIA2, PDIA4, PDIA6, PPIB, SDF2L1 controls production of Glucuronosyletoposide, UDP.
UGT1A1 controls production of UDP [PMID 1339448, 3082969, 4639028, 6654901, 6796486, 8027054 and 2 more]; Glucuronosyletoposide.
UDP-alpha-D-glucuronic acid reacts with etoposide.
Found in complexes with one another: DNAJB11, ERP29, HSPA5, PDIA2, PDIA4, PDIA6, PPIB, SDF2L1, UGT1A1.